# Lysine (USAN/INN)
KEGG drug D02304
Also called: L-Lysine

Properties
Formula: C6H14N2O2
Exact mass: 146.1055
Mol weight: 146.19

Efficacy
Supplement (lysine)

Classification
Anatomical Therapeutic Chemical (ATC) classification > B BLOOD AND BLOOD FORMING ORGANS > B05 BLOOD SUBSTITUTES AND PERFUSION SOLUTIONS > B05X I.V. SOLUTION ADDITIVES > B05XB Amino acids > B05XB03 Lysine
Risk category of Japanese OTC drugs > Third-class OTC drugs > Inorganic and organic chemicals > Lysine

Comment
Same as: C00047
ATC code: B05XB03

Cross-references
CAS: 56-87-1
PubChem: 7849363
PDB-CCD: LYS[PDBj]
LigandBox: D02304
NIKKAJI: J9.176F
